ZDB-PUB-190614-4 chac1 Drer
GO-CAM causal activity model. Organism: Danio rerio.
Gene products: chac1

Activities:
1. activity of chac1 [mutant phenotype: PMID 31189567]
   is causally upstream of or within, positive effect (+) glutathione catabolic process [mutant phenotype: PMID 31189567]
Other statements:
- chac1
- glutathione catabolic process
- molecular_function